EC 2.3.1.163: 10-hydroxytaxane O-acetyltransferase (BRENDA)
Reaction: acetyl-CoA + 10-desacetyltaxuyunnanin C = CoA + taxuyunnanin C
Class: Transferases > Acyltransferases > Transferring groups other than aminoacyl groups
Synonyms: acetyl coenzyme A: 10-hydroxytaxane O-acetyltransferase, acetyl-coenzyme A:10-hydroxytaxan-O-acetyltransferase

Menhard, B.; Zenk, M.H. Purification and characterization of acetyl coenzyme A: 10-hydroxytaxane O-acetyltransferase from cell suspension cultures of Taxus chinensis (1999), Phytochemistry, 50, 763-774.
Organisms: Taxus cuspidata
Natural substrates and products: acetyl-CoA + 10-desacetyltaxuyunnanin C -> CoA + taxuyunnanin C
Substrates and products: 2,5,10,14-desacetyltaxuyunnanin C -> CoA + 2,5,10-desacetyltaxuyunnanin C
KM: 0.061 mM for acetyl-CoA
Subunits: monomer (1 * 70900, SDS-PAGE)
Molecular weight: 70900 Da (1 * 70900, SDS-PAGE); 71000 Da (gel filtration)
Application: pharmacology (use in synthesis of taxol for anticnacer treatment)